Pathway figure: Immunology in the Clinic Review Series; focus on host responses: invariant natural killer T cell activation following transplantation
Paper: Immunology in the Clinic Review Series; focus on host responses: invariant natural killer T cell activation following transplantation. J-P Jukes, et al. Clin Exp Immunol. 2012 Jan;167(1):32-39. PMC3248084, F3
Text mining of the figure suggests these Homo sapiens genes: IL2, TGFB1, IL10, TGFB2, TGFB3, APC

Caption: Mechanisms by which invariant natural killer T (iNKT) cells are activated following transplantation; iNKT cells have been implicated in both the induction of transplantation tolerance and rejection, although the mode of activation remains largely unknown. We have recently described a novel mechanism of bystander iNKT cell activation following sequestration of interleukin (IL)-2 produced by activated conventional T cells (dotted black arrow). This pathway of activation is independent of CD1d–glycolipid/T cell receptor (TCR) interactions and is associated with the production of effector cytokine release [i.e. interferon (IFN)-γ]. We hypothesize that IL-2-mediated iNKT cell activation may be important in creating a microenvironment that promotes transplant tolerance, as regulatory T cells and iNKT cells may act synergistically to deplete IL-2 from the local microenvironment in addition to suppressing alloreactive T cell responses via the release of anti-inflammatory cytokines and/or interaction with APC bearing alloantigen. It is conceivable that such responses may be further enhanced through iNKT cell–APC interactions via cytokine production (i.e. IL-12) and co-stimulatory molecules (CD28, CD40L, OX40, GITR, ICOS, 41BB).
